Regulon: LldR regulon
Organism: Dechloromonas aromatica RCB
Source: RegPrecise 3
Regulator type: Transcription factor
Regulation mode: repressor
Size: 5 genes in 2 operons
Method: comparative genomics reconstruction; positions are relative to the first gene's start codon
Biological process: Lactate utilization
Effector: L-lactate
Regulator family: GntR/Others
Regulator locus tag: Daro_1767
Regulog: LldR - Various betaproteobacteria

Regulated operons:
- lldE-lldG-lldF-dld. Sites: CATTGGTAAGACCACAT at -178 (score 4.2); GATTGGTAAGACCAGCA at -160 (score 4); TATTGGTCTTACCAATT at -47 (score 6). Genes: lldE (Daro_1766): L-lactate dehydrogenase, Fe-S oxidoreductase subunit LldE; lldG (Daro_1765): L-lactate dehydrogenase, subunit LldG; lldF (Daro_1764): L-lactate dehydrogenase, Iron-sulfur cluster-binding subunit LldF; dld (Daro_1763): D-lactate dehydrogenase.
- lldR. Sites: AATTGGTAAGACCAATA at -145 (score 5.5); TGCTGGTCTTACCAATC at -32 (score 4.8); ATGTGGTCTTACCAATG at -14 (score 4.5). Genes: lldR (Daro_1767): Lactate-responsive regulator LldR, GntR family.
